Transport, Outer Membrane in Escherichia coli BL21(DE3)
Subsystem of iECD_1391, a genome-scale metabolic model of Escherichia coli BL21(DE3). It holds 47 reactions and 25 genes.

1. 1,4-alpha-D-glucan transport via diffusion (extracellular to periplasm) irreversible, EC 2.4.1.161
   1,4-alpha-D-glucan [extracellular space] -> 1,4-alpha-D-glucan [periplasm]
   Genes: lamB

2. N-acetylneuraminate transport via diffusion (extracellular to periplasm)
   N-Acetylneuraminate [extracellular space] <-> N-Acetylneuraminate [periplasm]
   Genes: yjhA or ompF or ompC

3. Adenosine transport via diffusion (extracellular to periplasm)
   Adenosine [extracellular space] <-> Adenosine [periplasm]
   Genes: tsx

4. Adenosylcobalimin transport via ton system (extermal)
   Adenosylcobalamin [extracellular space] + H+ [periplasm] -> Adenosylcobalamin [periplasm] + H+ [cytosol]
   Genes: btuB and (tonB and exbD and exbB)

5. Aerobactin secretion (to extracellular)
   Aerobactin minus Fe3 [periplasm] + H+ [periplasm] -> Aerobactin minus Fe3 [extracellular space] + H+ [cytosol]

6. Aerobactin transport via ton system (extracellular)
   Aerobactin [extracellular space] + H+ [periplasm] -> Aerobactin [periplasm] + H+ [cytosol]

7. Cobinamide transport via ton system (extermal)
   Cobinamide [extracellular space] + H+ [periplasm] -> Cobinamide [periplasm] + H+ [cytosol]
   Genes: btuB and (tonB and exbD and exbB)

8. Cob(1)alamin transport via ton system (extermal)
   Cob(I)alamin [extracellular space] + H+ [periplasm] -> Cob(I)alamin [periplasm] + H+ [cytosol]
   Genes: btuB and (tonB and exbD and exbB)

9. Chloramphenicol transport via TolC system
   Chloramphenicol [periplasm] + H+ [periplasm] -> Chloramphenicol [extracellular space] + H+ [cytosol]
   Genes: acrA and acrD and tolC

10. Coprogen transport via ton system (extracellular)
   Coprogen [extracellular space] + H+ [periplasm] -> Coprogen [periplasm] + H+ [cytosol]
   Genes: fhuE and (tonB and exbD and exbB)

11. Deoxyadenosine transport via diffusion (extracellular to periplasm)
   Deoxyadenosine [extracellular space] <-> Deoxyadenosine [periplasm]
   Genes: tsx

12. Copper transport out via proton antiport
   Cu+ [cytosol] + H+ [extracellular space] -> Cu+ [extracellular space] + H+ [cytosol]
   Genes: cusC and ylcC and cusB and cusA

13. Deoxycytidine transport via diffusion (extracellular to periplasm)
   Deoxycytidine [extracellular space] <-> Deoxycytidine [periplasm]
   Genes: tsx

14. Fatty acid (dodecanoate) transport via facilitated irreversible diffusion (extracellular to periplasm)
   Dodecanoate (n-C12:0) [extracellular space] -> Dodecanoate (n-C12:0) [periplasm]
   Genes: fadL

15. Doxorubicin transport via TolC system
   Doxorubicin [periplasm] + H+ [periplasm] -> Doxorubicin [extracellular space] + H+ [cytosol]
   Genes: acrA and acrD and tolC

16. Deoxyuridine transport via diffusion (extracellular to periplasm)
   Deoxyuridine [extracellular space] <-> Deoxyuridine [periplasm]
   Genes: tsx

17. Ferric-dicitrate transport via ton system (extracellular)
   Fe(III)dicitrate [extracellular space] + H+ [periplasm] -> Fe(III)dicitrate [periplasm] + H+ [cytosol]
   Genes: fecA and (tonB and exbD and exbB)

18. Ferric 2,3-dihydroxybenzoylserine transport via ton system (extracellular)
   Ferric 2,3-dihydroxybenzoylserine [extracellular space] + H+ [periplasm] -> Ferric 2,3-dihydroxybenzoylserine [periplasm] + H+ [cytosol]
   Genes: (ybiL and (tonB and exbD and exbB)) or (cirA and (tonB and exbD and exbB))

19. Fe(III)hydroxamine transport via ton system (extracellular)
   Fe(III)hydroxamate [extracellular space] + H+ [periplasm] -> Fe(III)hydroxamate [periplasm] + H+ [cytosol]
   Genes: fhuA and (tonB and exbD and exbB)

20. Ferrichrome transport via ton system (extracellular)
   Ferrichrome [extracellular space] + H+ [periplasm] -> Ferrichrome [periplasm] + H+ [cytosol]
   Genes: fhuA and (tonB and exbD and exbB)

21. Fe-enterobactin transport via ton system (extracellular)
   Fe-enterobactin [extracellular space] + H+ [periplasm] -> Fe-enterobactin [periplasm] + H+ [cytosol]
   Genes: fepA and (tonB and exbD and exbB)

22. Ferroxamine transport via ton system (extracellular)
   Generic ferrioxamine-Fe-III [extracellular space] + H+ [periplasm] -> Generic ferrioxamine-Fe-III [periplasm] + H+ [cytosol]
   Genes: fhuA and (tonB and exbD and exbB)

23. Fusidic acid transport via TolC system
   Fusidic acid [periplasm] + H+ [periplasm] -> Fusidic acid [extracellular space] + H+ [cytosol]
   Genes: acrA and acrD and tolC

24. Glucose transport via diffusion (extracellular to periplasm)
   D-Glucose [extracellular space] -> D-Glucose [periplasm]
   Genes: lamB

25. Guanine transport via diffusion (extracellular to periplasm)
   Guanine [extracellular space] <-> Guanine [periplasm]
   Genes: tsx

26. Hexadecanoate transport via facilitated irreversible diffusion (extracellular to periplasm)
   Hexadecanoate (n-C16:0) [extracellular space] -> Hexadecanoate (n-C16:0) [periplasm]
   Genes: fadL

27. Hexadecenoate transport via facilitated irreversible diffusion (extracellular to periplasm)
   Hexadecenoate (n-C16:1) [extracellular space] -> Hexadecenoate (n-C16:1) [periplasm]
   Genes: fadL

28. Inosine transport via diffusion (extracellular to periplasm)
   Inosine [extracellular space] <-> Inosine [periplasm]
   Genes: tsx

29. Maltotriose transport via diffusion (extracellular to periplasm) irreversible
   Maltotriose [extracellular space] -> Maltotriose [periplasm]
   Genes: lamB

30. MaltotetraoseMaltotriose transport via diffusion (extracellular to periplasm) irreversible
   Maltotetraose [extracellular space] -> Maltotetraose [periplasm]
   Genes: lamB

31. MaltoseMaltotriose transport via diffusion (extracellular to periplasm) irreversible
   Maltose [extracellular space] -> Maltose [periplasm]
   Genes: lamB

32. Maltohexaose transport via diffusion (extracellular to periplasm) irreversible
   Maltohexaose [extracellular space] -> Maltohexaose [periplasm]
   Genes: lamB

33. MaltopentaoseMaltotriose transport via diffusion (extracellular to periplasm) irreversible
   Maltopentaose [extracellular space] -> Maltopentaose [periplasm]
   Genes: lamB

34. Octadecanoate transport via facilitated irreversible diffusion (extracellular to periplasm)
   Octadecanoate (n-C18:0) [extracellular space] -> Octadecanoate (n-C18:0) [periplasm]
   Genes: fadL

35. Octadecenoate (n-C18:1) transport via facilitated irreversible diffusion (extracellular to periplasm)
   Octadecenoate (n-C18:1) [extracellular space] -> Octadecenoate (n-C18:1) [periplasm]
   Genes: fadL

36. Minocycline transport via TolC system
   H+ [periplasm] + Minocycline [periplasm] -> H+ [cytosol] + Minocycline [extracellular space]
   Genes: acrA and acrD and tolC

37. Myo-inositol phosphate transport via diffusion (extracellular to periplasm)
   Myo-Inositol hexakisphosphate [extracellular space] -> Myo-Inositol hexakisphosphate [periplasm]

38. Protoheme transport irreversible out via diffusion (periplasm to extracellular)
   Protoheme [periplasm] -> Protoheme [extracellular space]

39. Tetradecanoate transport via facilitated irreversible diffusion (extracellular to periplasm)
   Tetradecanoate (n-C14:0) [extracellular space] -> Tetradecanoate (n-C14:0) [periplasm]
   Genes: fadL

40. Tetradecenoate transport via facilitated irreversible diffusion (extracellular to periplasm)
   Tetradecenoate (n-C14:1) [extracellular space] -> Tetradecenoate (n-C14:1) [periplasm]
   Genes: fadL

41. Tetracycline transport via TolC system
   H+ [periplasm] + Tetracycline [periplasm] -> H+ [cytosol] + Tetracycline [extracellular space]
   Genes: acrA and acrD and tolC

42. Uridine transport via diffusion (extracellular to periplasm)
   Uridine [extracellular space] <-> Uridine [periplasm]
   Genes: tsx

43. 4-hydroxyphenylacetate transport via diffusion (extracellular to periplasm)
   4-Hydroxyphenylacetate [extracellular space] <-> 4-Hydroxyphenylacetate [periplasm]
   Genes: phoE or ompF or ompN or ompC

44. Novobiocin transport via diffusion (extracellular to periplasm)
   Novobiocin [extracellular space] <-> Novobiocin [periplasm]
   Genes: none (spontaneous)

45. Novobiocin transport via TolC system
   H+ [periplasm] + Novobiocin [periplasm] -> H+ [cytosol] + Novobiocin [extracellular space]
   Genes: acrA and acrD and tolC

46. Rifampin transport via diffusion (extracellular to periplasm)
   Rifampin [extracellular space] <-> Rifampin [periplasm]
   Genes: none (spontaneous)

47. Rifampin transport via TolC system
   H+ [periplasm] + Rifampin [periplasm] -> H+ [cytosol] + Rifampin [extracellular space]
   Genes: acrA and acrD and tolC